Endosulfan
KEGG compound C11090
Also called: Benzoepin

## Properties
Formula: C9H6Cl6O3S
Exact mass: 403.8169
Mol weight: 406.92

## Classification
Endocrine disrupting compounds > Pesticides and herbicides > Organochlorine pesticides
Pesticides > Pesticides > Insecticides > Organochlorine insecticides

## Cross-references
CAS: 115-29-7
PubChem: 13272
ChEBI: 4791
PDB-CCD: S68[PDBj]
NIKKAJI: J2.897E
